Organism: Homo sapiens

Steps (the source gives no order; links and order are inferred where one step's product is used by another):

1. Rifampicin binds Mtb RNAP
Inputs: rifampicin(1+) + RNAP
Outputs: RNAP:rifampicin
Takes place in: cytosol
The core of the bacterial RNA polymerase (RNAP) consists of 5 subunits and is highly conserved across the kingdom. The antimycobacterial drug rifampicin binds to the rpoB subunit and inhibits transcription (Wehrli et al. 1968, Heil & Zillig 1970).
Where:
  rifampicin(1+) = rifampicin(1+) [Guide to Pharmacology:2765]
  RNAP = complex of 2 RpoA, RpoZ, RpoC, RpoB
  RNAP:rifampicin = complex of RpoB:rifampicin, 2 RpoA, RpoZ, RpoC
  RpoB:rifampicin = complex of rifampicin(1+), RpoB
PMID: 4879400, 11945477
Leads to: step 2

2. RNAP transcribes Mtb RNA polyanion
Inputs: RNTP + RNA polyanion
Outputs: RNA(n+1) + PPi
Takes place in: cytosol
Enzyme or catalyst: RNAP, DNA-directed RNA polymerase activity (EC 2.7.7.6)
Inhibitors (-): RNAP:rifampicin
The Mtb RNA polymerase core complex consists of 5 subunits (2α:β:β':ω) and elongates transcribed RNA polyanion by the step-wise attachment of ribonucleoside triphosphates, according to the DNA template (Hu et al. 2012).
Where:
  RNTP = ribonucleoside 5'-triphosphate
PMID: 22570422

3. Defective RpoB in Mtb RNAP transcribes RNA polyanion
Inputs: RNTP + RNA polyanion
Outputs: RNA(n+1) + PPi
Takes place in: cytosol
Enzyme or catalyst: mutant RNAP, DNA-directed RNA polymerase activity (EC 2.7.7.6)
Mutations in several regions of bacterial RNA polymerase (RNAP) subunit rpoB disable binding of rifampicin, and recover enzymatic activity (Jin & Gross 1988, Telenti et al. 1993). The most clinically prevalent mutation associated with rifamycin resistance is S456L which accounts for 40-75% of all rifamycin resistant mutants (Stefan et al. 2018).
Where:
  mutant RNAP = complex of 2 RpoA, RpoZ, RpoC, RpoB S456L
PMID: 29661864, 8095569, 3050121

Participating genes (0): 
Mycobacterium tuberculosis H37Rv genes: rpoA, rpoB, rpoC, rpoZ

These steps make up the pathway: Antimicrobial action and antimicrobial resistance in Mtb
Reactome R-HSA-9639775; GO: response to antibiotic (GO:0046677)

Part of: Infection with Mycobacterium tuberculosis

Antimicrobial compounds kill microorganisms or inhibit their growth, either in the host, outside on the skin (antiseptics), or in the environment (disinfectants). In the host they are named after the target symbiont, for example antibiotics, antifungals, and antiparasitics. It suffices to permanently stop an essential pathway in the symbiont to kill it. Broad spectrum antimicrobials usually target a conserved pathway like protein synthesis or cell wall construction, in order to affect a whole taxonomic group (Arenz & Wilson 2016, Barry et al. 2007, Green 2002).
Resistance of microorganisms (bacteria, viruses, parasites) to antimicrobials is one of the most important public health problems. Many mechanisms exist, and they are either acquired by mutation, by horizontal gene transfer, or are already intrinsic to the organism. The main mechanisms are modification of the antimicrobial, or its removal from the place of action, modification of its binding partner in the affected pathway, or usage of a back-up pathway. Participation of the organism in a consortium (like in biofilms) enables additional resistance mechanisms (Aminov & Mackie 2007, Peterson & Kaur 2018, van Acker et al. 2014, van Acker & Coenye 2016).
The events described here are specific to Mtb infection.
PMID: 30555448, 27129224, 17970228, 11901475, 17490428, 27481773, 24598086